TRAF5
Organism: Homo sapiens

Complexes listed under this subunit:
TRAF5, RIPK1, TRADD [KEGG-MEDICUS]